MNXR159280: 2-lysophosphatidylcholine O-acyl transferase (18:2(9Z,12Z)/18:2(9Z,12Z))

Reaction: 1-18:2(9Z,12Z)-2-lysophosphatidylcholine (MNXM1091653) + (9Z,12Z)-octadecadienoyl-CoA (MNXM735506) = Phosphatidylcholine(18:2(9Z,12Z)/18:2(9Z,12Z)) (MNXM1093777) + CoA (MNXM727276)
Not balanced or not checked.
Compounds:
- 1-18:2(9Z,12Z)-2-lysophosphatidylcholine (MNXM1091653; biggM:1agpc182)
- (9Z,12Z)-octadecadienoyl-CoA (MNXM735506; chebi:57383), C39H62N7O17P3S, charge -4, SMILES CCCCC/C=C\C/C=C\CCCCCCCC(=O)SCCNC(=O)CCNC(=O)[C@H](O)C(C)(C)COP(=O)([O-])OP(=O)([O-])OC[C@H]1O[C@@H](N2C=NC3=C2N=CN=C3N)[C@H](O)[C@@H]1OP(=O)([O-])[O-]
- Phosphatidylcholine(18:2(9Z,12Z)/18:2(9Z,12Z)) (MNXM1093777; biggM:pc182_9_12)
- CoA (MNXM727276; chebi:57287), C21H32N7O16P3S, charge -4, SMILES CC(C)(COP(=O)([O-])OP(=O)([O-])OC[C@H]1O[C@@H](N2C=NC3=C2N=CN=C3N)[C@H](O)[C@@H]1OP(=O)([O-])[O-])[C@@H](O)C(=O)NCCC(=O)NCCS

The same reaction in each source database:
- BiGG LPCAT_LNA_LNA_sn2_c (2-lysophosphatidylcholine O-acyl transferase (18:2(9Z,12Z)/18:2(9Z,12Z))): Coenzyme A + Phosphatidylcholine(18:2(9Z,12Z)/18:2(9Z,12Z)) = Linoleic coenzyme A + 1-18:2(9Z,12Z)-2-lysophosphatidylcholine
